Polyunsaturated fatty acid biosynthesis in Limnospira platensis (Arthrospira platensis)

Class: Lipid metabolism

Member: sn-1 oleoyl-lipid 12-desaturase, gene desA, UniProt Q54794, EC 1.14.19.45
  a 1-[(9Z)-octadecenoyl]-2-acyl-glycerolipid + 2 reduced [2Fe-2S]-[ferredoxin] + O2 + 2 H(+) => a 1-[(9Z,12Z)-octadecdienoyl]-2-acyl-glycerolipid + 2 oxidized [2Fe-2S]-[ferredoxin] + 2 H2O [RHEA:46776] PMID:15560373
  Cofactors: Fe(2+)
  Location: Cellular thylakoid membrane; Multi-pass membrane protein
  Evidence for the pathway: curator inference (PMID:15560373)
Member: sn-1 linoleoyl-lipid 6-desaturase, gene desD, UniProt Q54795, EC 1.14.19.46
  a 1-[(9Z,12Z)-octadecdienoyl]-2-acyl-glycerolipid + 2 reduced [2Fe-2S]-[ferredoxin] + O2 + 2 H(+) => a 1-[(6Z,9Z,12Z)-octadectrienoyl]-2-acyl-glycerolipid + 2 oxidized [2Fe-2S]-[ferredoxin] + 2 H2O [RHEA:46780] PMID:15241633, PMID:15560373
  Cofactors: Fe(2+)
  Regulation: Activity requires ferredoxin, which is the natural electron donor, or cytochrome b5 (PubMed:17160624). In addition, activity is increased in the presence of the intermediate electron donors, NADPH and FADH(2) (PubMed:17160624).
  Location: Cell inner membrane; Multi-pass membrane protein. Cellular thylakoid membrane; Multi-pass membrane protein
  Function: Desaturase involved in fatty acid biosynthesis (PubMed:15241633, PubMed:15560373, PubMed:16328883). Introduces a double bond at carbon 6 of linoleoyl group (18:2) attached to the sn-1 position of the glycerol moiety of membrane glycerolipids, leading to the formation of gamma-linolenic acid (GLA) (PubMed:15241633, PubMed:15560373, PubMed:16328883, PubMed:16575563).
  Evidence for the pathway: curator inference (PMID:15560373)
